choline-sulfatase
Rhea reaction RHEA:20820

Enzyme classification: EC 3.1.6.6, choline-sulfatase
Equation: choline sulfate + H2O = choline + sulfate + H(+)
Left side:
- choline sulfate: CHEBI:16822; formula C5H13NO4S, charge 0; SMILES C[N+](C)(C)CCOS(=O)(=O)[O-]
- H2O [water]: CHEBI:15377; formula H2O, charge 0; SMILES O
Right side:
- choline: CHEBI:15354; formula C5H14NO, charge 1; SMILES C[N+](C)(C)CCO
- sulfate: CHEBI:16189; formula O4S, charge -2; SMILES O=S(=O)([O-])[O-]
- H(+) [hydron]: CHEBI:15378; formula H, charge 1; SMILES [H+]
Reaction SMILES (left to right): C[N+](C)(C)CCOS(=O)(=O)[O-].[H]O[H]>>C[N+](C)(C)CCO.O=S(=O)([O-])[O-].[H+]
Status: approved, chemically balanced.
Gene Ontology function: GO:0047753 choline-sulfatase activity
Cross-references: KEGG R01028

Enzymes curated in Swiss-Prot (1 proteins, 1 organisms):
- Rhizobium meliloti (strain 1021) (Ensifer meliloti) (Sinorhizobium meliloti): betC, Choline-sulfatase (O69787)

Literature: PMID:9736747
